# lysosomal-associated membrane protein 3
KEGG ortholog K06562
Symbol: LAMP3, CD208

[Pathways]
Lysosome (map04142)

[Functional classification]
KEGG Orthology (KO) > Brite Hierarchies > Protein families: signaling and cellular processes > CD molecules
CD molecules > Proteins

[Genes in model organisms]
Homo sapiens (human): LAMP3
Mus musculus (house mouse): Lamp3
Rattus norvegicus (rat): Lamp3
Danio rerio (zebrafish): lamp3

[References]
Ozaki K et al. Isolation and characterization of a novel human lung-specific gene homologous to lysosomal membrane glycoproteins 1 and 2: significantly increased expression in cancers of various tissues. Cancer Res 58:3499-503 (1998) PMID:9721848
de Saint-Vis B et al. A novel lysosome-associated membrane glycoprotein, DC-LAMP, induced upon DC maturation, is transiently expressed in MHC class II compartment. Immunity 9:325-36 (1998) PMID:9768752
